Target: OXSR1
Organism: Homo sapiens
Identifier: O95747
Protein name: Serine/threonine-protein kinase OSR1

Regulation collected from pathway and interaction resources:
WNK1 (Serine/threonine-protein kinase WNK1) activates OXSR1 [HINT, HPRD, IntAct, Kinexus, PhosphoNetworks, PhosphoPoint, PhosphoSite, REACH, SIGNOR, SPIKE, Sparser, iPTMnet, phosphoELM; PMID 16832045, 17190791, 17721439, 35044719, 35271311, 16083423, 18270262, 24191005, 25389294, 29581290, 23026752, 24555568, 27050278]
WNK4 (Serine/threonine-protein kinase WNK4) activates OXSR1 [ELM, HINT, IntAct, LMPID, Lit-BM-17, REACH, SIGNOR, SPIKE, Sparser; PMID 17721439, 35044719, 23026752, 22342722]
ATM (Serine-protein kinase ATM) acts on OXSR1 [SPIKE; PMID 17525332]
PAK1 (Serine/threonine-protein kinase PAK 1) acts on OXSR1 [HPRD, PhosphoPoint; PMID 14707132]
Signalling regulators without a cited paper, each acts on OXSR1: MTOR [HPRD, PhosphoSite, iPTMnet, phosphoELM]
Signalling regulators without a cited paper, each activates OXSR1: PRDX3 [Wang]
AR (Androgen receptor) regulates transcription of OXSR1 [HTRIdb; PMID 20610535]
Phosphorylation at Thr185 by WNK1 [KEA, PhosphoNetworks, PhosphoSite, REACH, SIGNOR, Sparser, phosphoELM; PMID 16083423, 18270262, 17190791, 23026752]
Phosphorylation at Ser325 by WNK1 [HPRD, KEA, PhosphoSite, REACH, SIGNOR, Sparser, phosphoELM; PMID 16083423, 18270262, 17190791, 23026752, 24555568, 27050278]
Phosphorylation at Ser339 by MTOR [HPRD, PhosphoSite, phosphoELM]
Binding partners, no direction known: OXSR1 [HINT, IntAct; PMID 14707132, 16832045, 17353931, 17721439, 18831043, 19177573, 34726826]; RELL1 [HINT, HPRD; PMID 16389068, 33961781]; RELL2 [HINT, HuRI, IntAct; PMID 33961781, 25416956, 32296183]

Intercellular roles and location: intracellular, receptor